Relations of Homo sapiens ZNF324B in Comparative Toxicogenomics Database, through Pathway Commons

ZNF324B is affected by 17beta-estradiol [PMID 31614463]; Arsenic [PMID 25304211]; benzo[a]pyrene [PMID 27901495]; calcitriol [PMID 21592394]; iron dichloride [PMID 35984750]; testosterone [PMID 21592394]; urethane [PMID 28818685]; valproic acid [PMID 29154799].